EC 3.1.99.B6: Bax1 (BRENDA)

Protein in Thermoplasma acidophilum: Ta1017 (Q9HJF2) [Roth 2012]
Substrates and products in Thermoplasma acidophilum: DNA + H2O -> ? (Bax1 produces different incision patterns depending on the presence or absence of archaeal helicase XPB. Enhanced DNA binding affinity of Bax1 in the presence of XPB. The DNA incision and binding results suggest that XPB is able to load and position Bax1 on the scissile DNA substrate, thus increasing the DNA substrate range of Bax1) [Roth 2012]
Names used in Thermoplasma acidophilum: Bax1 [Roth 2012]; Ta1017 [Roth 2012]

References:
[Roth 2012] Roth, H.M. R๖mer, J.; Grundler, V.; Van Houten, B.; Kisker, C.; Tessmer, I. XPB helicase regulates DNA incision by the Thermoplasma acidophilum endonuclease Bax1 (2012), DNA Repair, 11, 286-293 .